MNXR182343: limonene,NAD(P)H:oxygen oxidoreductase

Reaction: NADH + (4S)-limonene + H(+) + O2 = (-)-(1S,4S)-limonene-1,2- epoxide + NAD(+) + H2O
Mass and charge balanced.
Compounds:
- NADH (MNXM10; chebi:57945), C21H27N7O14P2, charge -2, SMILES NC(=O)C1=CN([C@@H]2O[C@H](COP(=O)([O-])OP(=O)([O-])OC[C@H]3O[C@@H](N4C=NC5=C4N=CN=C5N)[C@H](O)[C@@H]3O)[C@@H](O)[C@H]2O)C=CC1
- (4S)-limonene (MNXM1372148; chebi:15383), C10H16, charge 0, SMILES C=C(C)[C@@H]1CC=C(C)CC1
- H(+) (MNXM1; mnx:PROTON), H, charge 1, SMILES [H+]
- O2 (MNXM735438; chebi:15379), O2, charge 0, SMILES O=O
- (-)-(1S,4S)-limonene-1,2- epoxide (MNXM169464; metacycM:CPD-10141), C10H16O, charge 0, SMILES C=C(C)[C@H]1CC[C@]2(C)O[C@@H]2C1
- NAD(+) (MNXM8; chebi:57540), C21H26N7O14P2, charge -1, SMILES NC(=O)C1=CC=C[N+]([C@@H]2O[C@H](COP(=O)([O-])OP(=O)([O-])OC[C@H]3O[C@@H](N4C=NC5=C4N=CN=C5N)[C@H](O)[C@@H]3O)[C@@H](O)[C@H]2O)=C1
- H2O (WATER; mnx:WATER), H2O, charge 0, SMILES [H]O[H]
EC numbers: 1.14.13.107 (limonene 1,2-monooxygenase)

The same reaction in each source database:
- ModelSEED rxn37417 (limonene,NAD(P)H:oxygen oxidoreductase; RXN-9409.c.metaexp.CPD-10141_NAD_NADH; limonene 1,2-monooxygenase): NADH + O2 + H+ + Limonene = H2O + NAD + (-)-(1S,4S)-limonene-1,2- epoxide
